Reactions recorded in HMDB (Homo sapiens)

1,14-dihydroxy-9-(3-hydroxyphenyl)-22-phenyl-2,15-dioxaoctacyclo[21.3.1.1¹⁰,¹⁴.0³,¹².0⁶,¹¹.0¹³,²⁶.0¹⁶,²⁵.0¹⁹,²⁴]octacosa-3(12),4,6(11),7,9,16(25),17,19(24),20,22-decaene-27,28-dione = 6-(3-{1,14-dihydroxy-27,28-dioxo-22-phenyl-2,15-dioxaoctacyclo[21.3.1.1¹⁰,¹⁴.0³,¹².0⁶,¹¹.0¹³,²⁶.0¹⁶,²⁵.0¹⁹,²⁴]octacosa-3(12),4,6(11),7,9,16(25),17,19(24),20,22-decaen-9-yl}phenoxy)-3,4,5-trihydroxyoxane-2-carboxylic acid
1,14-dihydroxy-9-(3-hydroxyphenyl)-22-phenyl-2,15-dioxaoctacyclo[21.3.1.1¹⁰,¹⁴.0³,¹².0⁶,¹¹.0¹³,²⁶.0¹⁶,²⁵.0¹⁹,²⁴]octacosa-3(12),4,6(11),7,9,16(25),17,19(24),20,22-decaene-27,28-dione = (3-{1,14-dihydroxy-27,28-dioxo-22-phenyl-2,15-dioxaoctacyclo[21.3.1.1¹⁰,¹⁴.0³,¹².0⁶,¹¹.0¹³,²⁶.0¹⁶,²⁵.0¹⁹,²⁴]octacosa-3(12),4,6(11),7,9,16(25),17,19(24),20,22-decaen-9-yl}phenyl)oxidanesulfonic acid
4'-Hydroxyanigorootin = 6-(4-{1,14-dihydroxy-27,28-dioxo-22-phenyl-2,15-dioxaoctacyclo[21.3.1.1¹⁰,¹⁴.0³,¹².0⁶,¹¹.0¹³,²⁶.0¹⁶,²⁵.0¹⁹,²⁴]octacosa-3(12),4,6(11),7,9,16(25),17,19(24),20,22-decaen-9-yl}phenoxy)-3,4,5-trihydroxyoxane-2-carboxylic acid
1,14-dihydroxy-9-(2-hydroxyphenyl)-22-phenyl-2,15-dioxaoctacyclo[21.3.1.1¹⁰,¹⁴.0³,¹².0⁶,¹¹.0¹³,²⁶.0¹⁶,²⁵.0¹⁹,²⁴]octacosa-3(12),4,6(11),7,9,16(25),17,19(24),20,22-decaene-27,28-dione = 6-(2-{1,14-dihydroxy-27,28-dioxo-22-phenyl-2,15-dioxaoctacyclo[21.3.1.1¹⁰,¹⁴.0³,¹².0⁶,¹¹.0¹³,²⁶.0¹⁶,²⁵.0¹⁹,²⁴]octacosa-3(12),4,6(11),7,9,16(25),17,19(24),20,22-decaen-9-yl}phenoxy)-3,4,5-trihydroxyoxane-2-carboxylic acid
1,2-dihydroxy-4-[8-(2-hydroxypropan-2-yl)-2-oxo-2H,8H,9H-furo[2,3-h]chromen-9-yl]-3,5,6-trimethoxy-10-methyl-9,10-dihydroacridin-9-one = 3,4,5-trihydroxy-6-({1-hydroxy-4-[8-(2-hydroxypropan-2-yl)-2-oxo-2H,8H,9H-furo[2,3-h]chromen-9-yl]-3,5,6-trimethoxy-10-methyl-9-oxo-9,10-dihydroacridin-2-yl}oxy)oxane-2-carboxylic acid
1,2-dihydroxy-4-[8-(2-hydroxypropan-2-yl)-2-oxo-2H,8H,9H-furo[2,3-h]chromen-9-yl]-3,5,6-trimethoxy-10-methyl-9,10-dihydroacridin-9-one = 3,4,5-trihydroxy-6-({2-hydroxy-4-[8-(2-hydroxypropan-2-yl)-2-oxo-2H,8H,9H-furo[2,3-h]chromen-9-yl]-3,5,6-trimethoxy-10-methyl-9-oxo-9,10-dihydroacridin-1-yl}oxy)oxane-2-carboxylic acid
1,7-dihydroxy-4-[8-(2-hydroxypropan-2-yl)-2-oxo-2H,8H,9H-furo[2,3-h]chromen-9-yl]-3,5,6-trimethoxy-10-methyl-9,10-dihydroacridin-9-one = 3,4,5-trihydroxy-6-({8-hydroxy-5-[8-(2-hydroxypropan-2-yl)-2-oxo-2H,8H,9H-furo[2,3-h]chromen-9-yl]-3,4,6-trimethoxy-10-methyl-9-oxo-9,10-dihydroacridin-2-yl}oxy)oxane-2-carboxylic acid
1,7-dihydroxy-4-[8-(2-hydroxypropan-2-yl)-2-oxo-2H,8H,9H-furo[2,3-h]chromen-9-yl]-3,5,6-trimethoxy-10-methyl-9,10-dihydroacridin-9-one = 3,4,5-trihydroxy-6-({7-hydroxy-4-[8-(2-hydroxypropan-2-yl)-2-oxo-2H,8H,9H-furo[2,3-h]chromen-9-yl]-3,5,6-trimethoxy-10-methyl-9-oxo-9,10-dihydroacridin-1-yl}oxy)oxane-2-carboxylic acid
4-[8-(1,2-dihydroxypropan-2-yl)-2-oxo-2H,8H,9H-furo[2,3-h]chromen-9-yl]-1-hydroxy-3,5,6-trimethoxy-10-methyl-9,10-dihydroacridin-9-one = 6-({4-[8-(1,2-dihydroxypropan-2-yl)-2-oxo-2H,8H,9H-furo[2,3-h]chromen-9-yl]-3,5,6-trimethoxy-10-methyl-9-oxo-9,10-dihydroacridin-1-yl}oxy)-3,4,5-trihydroxyoxane-2-carboxylic acid
4-[8-(1,2-dihydroxypropan-2-yl)-2-oxo-2H,8H,9H-furo[2,3-h]chromen-9-yl]-1-hydroxy-3,5,6-trimethoxy-10-methyl-9,10-dihydroacridin-9-one = {2-hydroxy-2-[9-(1-hydroxy-3,5,6-trimethoxy-10-methyl-9-oxo-9,10-dihydroacridin-4-yl)-2-oxo-2H,8H,9H-furo[2,3-h]chromen-8-yl]propoxy}sulfonic acid
5-hydroxy-2-{[1-hydroxy-3-(4-hydroxy-3-methoxyphenyl)prop-2-en-1-ylidene]amino}-4-methoxybenzoic acid = 2-{[hydroxy(5-hydroxy-2-{[1-hydroxy-3-(4-hydroxy-3-methoxyphenyl)prop-2-en-1-ylidene]amino}-4-methoxyphenyl)methylidene]amino}acetic acid
5-hydroxy-2-{[1-hydroxy-3-(4-hydroxy-3-methoxyphenyl)prop-2-en-1-ylidene]amino}-4-methoxybenzoic acid = 6-(5-carboxy-4-{[1-hydroxy-3-(4-hydroxy-3-methoxyphenyl)prop-2-en-1-ylidene]amino}-2-methoxyphenoxy)-3,4,5-trihydroxyoxane-2-carboxylic acid
5-hydroxy-2-{[1-hydroxy-3-(4-hydroxy-3-methoxyphenyl)prop-2-en-1-ylidene]amino}-4-methoxybenzoic acid = 6-(4-{2-[(2-carboxy-4-hydroxy-5-methoxyphenyl)-C-hydroxycarbonimidoyl]eth-1-en-1-yl}-2-methoxyphenoxy)-3,4,5-trihydroxyoxane-2-carboxylic acid
5-hydroxy-2-{[1-hydroxy-3-(4-hydroxy-3-methoxyphenyl)prop-2-en-1-ylidene]amino}-4-methoxybenzoic acid = 3,4,5-trihydroxy-6-(5-hydroxy-2-{[1-hydroxy-3-(4-hydroxy-3-methoxyphenyl)prop-2-en-1-ylidene]amino}-4-methoxybenzoyloxy)oxane-2-carboxylic acid
4,5-dihydroxy-2-{[1-hydroxy-3-(4-hydroxy-3-methoxyphenyl)prop-2-en-1-ylidene]amino}benzoic acid = 2-{[(4,5-dihydroxy-2-{[1-hydroxy-3-(4-hydroxy-3-methoxyphenyl)prop-2-en-1-ylidene]amino}phenyl)(hydroxy)methylidene]amino}acetic acid
4,5-dihydroxy-2-{[1-hydroxy-3-(4-hydroxy-3-methoxyphenyl)prop-2-en-1-ylidene]amino}benzoic acid = 6-(5-carboxy-2-hydroxy-4-{[1-hydroxy-3-(4-hydroxy-3-methoxyphenyl)prop-2-en-1-ylidene]amino}phenoxy)-3,4,5-trihydroxyoxane-2-carboxylic acid
4,5-dihydroxy-2-{[1-hydroxy-3-(4-hydroxy-3-methoxyphenyl)prop-2-en-1-ylidene]amino}benzoic acid = 6-(4-carboxy-2-hydroxy-5-{[1-hydroxy-3-(4-hydroxy-3-methoxyphenyl)prop-2-en-1-ylidene]amino}phenoxy)-3,4,5-trihydroxyoxane-2-carboxylic acid
4,5-dihydroxy-2-{[1-hydroxy-3-(4-hydroxy-3-methoxyphenyl)prop-2-en-1-ylidene]amino}benzoic acid = 6-(4-{2-[(2-carboxy-4,5-dihydroxyphenyl)-C-hydroxycarbonimidoyl]eth-1-en-1-yl}-2-methoxyphenoxy)-3,4,5-trihydroxyoxane-2-carboxylic acid
4,5-dihydroxy-2-{[1-hydroxy-3-(4-hydroxy-3-methoxyphenyl)prop-2-en-1-ylidene]amino}benzoic acid = 6-(4,5-dihydroxy-2-{[1-hydroxy-3-(4-hydroxy-3-methoxyphenyl)prop-2-en-1-ylidene]amino}benzoyloxy)-3,4,5-trihydroxyoxane-2-carboxylic acid
2-{[3-(3,4-dihydroxyphenyl)-1-hydroxyprop-2-en-1-ylidene]amino}-5-hydroxy-4-methoxybenzoic acid = 2-{[(2-{[3-(3,4-dihydroxyphenyl)-1-hydroxyprop-2-en-1-ylidene]amino}-5-hydroxy-4-methoxyphenyl)(hydroxy)methylidene]amino}acetic acid
2-{[3-(3,4-dihydroxyphenyl)-1-hydroxyprop-2-en-1-ylidene]amino}-5-hydroxy-4-methoxybenzoic acid = 6-(5-carboxy-4-{[3-(3,4-dihydroxyphenyl)-1-hydroxyprop-2-en-1-ylidene]amino}-2-methoxyphenoxy)-3,4,5-trihydroxyoxane-2-carboxylic acid
2-{[3-(3,4-dihydroxyphenyl)-1-hydroxyprop-2-en-1-ylidene]amino}-5-hydroxy-4-methoxybenzoic acid = 6-(4-{2-[(2-carboxy-4-hydroxy-5-methoxyphenyl)-C-hydroxycarbonimidoyl]eth-1-en-1-yl}-2-hydroxyphenoxy)-3,4,5-trihydroxyoxane-2-carboxylic acid
2-{[3-(3,4-dihydroxyphenyl)-1-hydroxyprop-2-en-1-ylidene]amino}-5-hydroxy-4-methoxybenzoic acid = 6-(5-{2-[(2-carboxy-4-hydroxy-5-methoxyphenyl)-C-hydroxycarbonimidoyl]eth-1-en-1-yl}-2-hydroxyphenoxy)-3,4,5-trihydroxyoxane-2-carboxylic acid
2-{[3-(3,4-dihydroxyphenyl)-1-hydroxyprop-2-en-1-ylidene]amino}-5-hydroxy-4-methoxybenzoic acid = 6-(2-{[3-(3,4-dihydroxyphenyl)-1-hydroxyprop-2-en-1-ylidene]amino}-5-hydroxy-4-methoxybenzoyloxy)-3,4,5-trihydroxyoxane-2-carboxylic acid
2-{[3-(2,4-dihydroxy-3-methoxyphenyl)-1-hydroxyprop-2-en-1-ylidene]amino}-5-hydroxy-4-methoxybenzoic acid = 2-{[(2-{[3-(2,4-dihydroxy-3-methoxyphenyl)-1-hydroxyprop-2-en-1-ylidene]amino}-5-hydroxy-4-methoxyphenyl)(hydroxy)methylidene]amino}acetic acid
2-{[3-(2,4-dihydroxy-3-methoxyphenyl)-1-hydroxyprop-2-en-1-ylidene]amino}-5-hydroxy-4-methoxybenzoic acid = 6-(6-{2-[(2-carboxy-4-hydroxy-5-methoxyphenyl)-C-hydroxycarbonimidoyl]eth-1-en-1-yl}-3-hydroxy-2-methoxyphenoxy)-3,4,5-trihydroxyoxane-2-carboxylic acid
2-{[3-(2,4-dihydroxy-3-methoxyphenyl)-1-hydroxyprop-2-en-1-ylidene]amino}-5-hydroxy-4-methoxybenzoic acid = 6-(5-carboxy-4-{[3-(2,4-dihydroxy-3-methoxyphenyl)-1-hydroxyprop-2-en-1-ylidene]amino}-2-methoxyphenoxy)-3,4,5-trihydroxyoxane-2-carboxylic acid
2-{[3-(2,4-dihydroxy-3-methoxyphenyl)-1-hydroxyprop-2-en-1-ylidene]amino}-5-hydroxy-4-methoxybenzoic acid = 6-(4-{2-[(2-carboxy-4-hydroxy-5-methoxyphenyl)-C-hydroxycarbonimidoyl]eth-1-en-1-yl}-3-hydroxy-2-methoxyphenoxy)-3,4,5-trihydroxyoxane-2-carboxylic acid
2-{[3-(2,4-dihydroxy-3-methoxyphenyl)-1-hydroxyprop-2-en-1-ylidene]amino}-5-hydroxy-4-methoxybenzoic acid = 6-(2-{[3-(2,4-dihydroxy-3-methoxyphenyl)-1-hydroxyprop-2-en-1-ylidene]amino}-5-hydroxy-4-methoxybenzoyloxy)-3,4,5-trihydroxyoxane-2-carboxylic acid
2,3-dihydroxy-6-{[1-hydroxy-3-(4-hydroxy-3-methoxyphenyl)prop-2-en-1-ylidene]amino}-4-methoxybenzoic acid = 2-{[(2,3-dihydroxy-6-{[1-hydroxy-3-(4-hydroxy-3-methoxyphenyl)prop-2-en-1-ylidene]amino}-4-methoxyphenyl)(hydroxy)methylidene]amino}acetic acid
2,3-dihydroxy-6-{[1-hydroxy-3-(4-hydroxy-3-methoxyphenyl)prop-2-en-1-ylidene]amino}-4-methoxybenzoic acid = 6-(2-carboxy-6-hydroxy-3-{[1-hydroxy-3-(4-hydroxy-3-methoxyphenyl)prop-2-en-1-ylidene]amino}-5-methoxyphenoxy)-3,4,5-trihydroxyoxane-2-carboxylic acid
2,3-dihydroxy-6-{[1-hydroxy-3-(4-hydroxy-3-methoxyphenyl)prop-2-en-1-ylidene]amino}-4-methoxybenzoic acid = 6-(3-carboxy-2-hydroxy-4-{[1-hydroxy-3-(4-hydroxy-3-methoxyphenyl)prop-2-en-1-ylidene]amino}-6-methoxyphenoxy)-3,4,5-trihydroxyoxane-2-carboxylic acid
2,3-dihydroxy-6-{[1-hydroxy-3-(4-hydroxy-3-methoxyphenyl)prop-2-en-1-ylidene]amino}-4-methoxybenzoic acid = 6-(4-{2-[(2-carboxy-3,4-dihydroxy-5-methoxyphenyl)-C-hydroxycarbonimidoyl]eth-1-en-1-yl}-2-methoxyphenoxy)-3,4,5-trihydroxyoxane-2-carboxylic acid
2,3-dihydroxy-6-{[1-hydroxy-3-(4-hydroxy-3-methoxyphenyl)prop-2-en-1-ylidene]amino}-4-methoxybenzoic acid = 6-(2,3-dihydroxy-6-{[1-hydroxy-3-(4-hydroxy-3-methoxyphenyl)prop-2-en-1-ylidene]amino}-4-methoxybenzoyloxy)-3,4,5-trihydroxyoxane-2-carboxylic acid
2-{[3-(2,4-dihydroxy-5-methoxyphenyl)-1-hydroxyprop-2-en-1-ylidene]amino}-5-hydroxy-4-methoxybenzoic acid = 2-{[(2-{[3-(2,4-dihydroxy-5-methoxyphenyl)-1-hydroxyprop-2-en-1-ylidene]amino}-5-hydroxy-4-methoxyphenyl)(hydroxy)methylidene]amino}acetic acid
2-{[3-(2,4-dihydroxy-5-methoxyphenyl)-1-hydroxyprop-2-en-1-ylidene]amino}-5-hydroxy-4-methoxybenzoic acid = 6-(2-{2-[(2-carboxy-4-hydroxy-5-methoxyphenyl)-C-hydroxycarbonimidoyl]eth-1-en-1-yl}-5-hydroxy-4-methoxyphenoxy)-3,4,5-trihydroxyoxane-2-carboxylic acid
2-{[3-(2,4-dihydroxy-5-methoxyphenyl)-1-hydroxyprop-2-en-1-ylidene]amino}-5-hydroxy-4-methoxybenzoic acid = 6-(5-carboxy-4-{[3-(2,4-dihydroxy-5-methoxyphenyl)-1-hydroxyprop-2-en-1-ylidene]amino}-2-methoxyphenoxy)-3,4,5-trihydroxyoxane-2-carboxylic acid
2-{[3-(2,4-dihydroxy-5-methoxyphenyl)-1-hydroxyprop-2-en-1-ylidene]amino}-5-hydroxy-4-methoxybenzoic acid = 6-(4-{2-[(2-carboxy-4-hydroxy-5-methoxyphenyl)-C-hydroxycarbonimidoyl]eth-1-en-1-yl}-5-hydroxy-2-methoxyphenoxy)-3,4,5-trihydroxyoxane-2-carboxylic acid
2-{[3-(2,4-dihydroxy-5-methoxyphenyl)-1-hydroxyprop-2-en-1-ylidene]amino}-5-hydroxy-4-methoxybenzoic acid = 6-(2-{[3-(2,4-dihydroxy-5-methoxyphenyl)-1-hydroxyprop-2-en-1-ylidene]amino}-5-hydroxy-4-methoxybenzoyloxy)-3,4,5-trihydroxyoxane-2-carboxylic acid
2-{[3-(3,4-dihydroxy-5-methoxyphenyl)-1-hydroxyprop-2-en-1-ylidene]amino}-5-hydroxy-4-methoxybenzoic acid = 2-{[(2-{[3-(3,4-dihydroxy-5-methoxyphenyl)-1-hydroxyprop-2-en-1-ylidene]amino}-5-hydroxy-4-methoxyphenyl)(hydroxy)methylidene]amino}acetic acid
2-{[3-(3,4-dihydroxy-5-methoxyphenyl)-1-hydroxyprop-2-en-1-ylidene]amino}-5-hydroxy-4-methoxybenzoic acid = 6-(5-{2-[(2-carboxy-4-hydroxy-5-methoxyphenyl)-C-hydroxycarbonimidoyl]eth-1-en-1-yl}-2-hydroxy-3-methoxyphenoxy)-3,4,5-trihydroxyoxane-2-carboxylic acid
2-{[3-(3,4-dihydroxy-5-methoxyphenyl)-1-hydroxyprop-2-en-1-ylidene]amino}-5-hydroxy-4-methoxybenzoic acid = 6-(5-carboxy-4-{[3-(3,4-dihydroxy-5-methoxyphenyl)-1-hydroxyprop-2-en-1-ylidene]amino}-2-methoxyphenoxy)-3,4,5-trihydroxyoxane-2-carboxylic acid
2-{[3-(3,4-dihydroxy-5-methoxyphenyl)-1-hydroxyprop-2-en-1-ylidene]amino}-5-hydroxy-4-methoxybenzoic acid = 6-(4-{2-[(2-carboxy-4-hydroxy-5-methoxyphenyl)-C-hydroxycarbonimidoyl]eth-1-en-1-yl}-2-hydroxy-6-methoxyphenoxy)-3,4,5-trihydroxyoxane-2-carboxylic acid
2-{[3-(3,4-dihydroxy-5-methoxyphenyl)-1-hydroxyprop-2-en-1-ylidene]amino}-5-hydroxy-4-methoxybenzoic acid = 6-(2-{[3-(3,4-dihydroxy-5-methoxyphenyl)-1-hydroxyprop-2-en-1-ylidene]amino}-5-hydroxy-4-methoxybenzoyloxy)-3,4,5-trihydroxyoxane-2-carboxylic acid
5-hydroxy-2-({hydroxy[3-(4-hydroxy-3-methoxyphenyl)oxiran-2-yl]methylidene}amino)-4-methoxybenzoic acid = 2-({hydroxy[5-hydroxy-2-({hydroxy[3-(4-hydroxy-3-methoxyphenyl)oxiran-2-yl]methylidene}amino)-4-methoxyphenyl]methylidene}amino)acetic acid
5-hydroxy-2-({hydroxy[3-(4-hydroxy-3-methoxyphenyl)oxiran-2-yl]methylidene}amino)-4-methoxybenzoic acid = 6-[5-carboxy-4-({hydroxy[3-(4-hydroxy-3-methoxyphenyl)oxiran-2-yl]methylidene}amino)-2-methoxyphenoxy]-3,4,5-trihydroxyoxane-2-carboxylic acid
5-hydroxy-2-({hydroxy[3-(4-hydroxy-3-methoxyphenyl)oxiran-2-yl]methylidene}amino)-4-methoxybenzoic acid = 6-(4-{3-[(2-carboxy-4-hydroxy-5-methoxyphenyl)-C-hydroxycarbonimidoyl]oxiran-2-yl}-2-methoxyphenoxy)-3,4,5-trihydroxyoxane-2-carboxylic acid
5-hydroxy-2-({hydroxy[3-(4-hydroxy-3-methoxyphenyl)oxiran-2-yl]methylidene}amino)-4-methoxybenzoic acid = 3,4,5-trihydroxy-6-[5-hydroxy-2-({hydroxy[3-(4-hydroxy-3-methoxyphenyl)oxiran-2-yl]methylidene}amino)-4-methoxybenzoyloxy]oxane-2-carboxylic acid
2,3-dihydroxy-6-{[1-hydroxy-3-(3-methoxyphenyl)prop-2-en-1-ylidene]amino}-4-methoxybenzoic acid = 2-{[(2,3-dihydroxy-6-{[1-hydroxy-3-(3-methoxyphenyl)prop-2-en-1-ylidene]amino}-4-methoxyphenyl)(hydroxy)methylidene]amino}acetic acid
2,3-dihydroxy-6-{[1-hydroxy-3-(3-methoxyphenyl)prop-2-en-1-ylidene]amino}-4-methoxybenzoic acid = 6-(2-carboxy-6-hydroxy-3-{[1-hydroxy-3-(3-methoxyphenyl)prop-2-en-1-ylidene]amino}-5-methoxyphenoxy)-3,4,5-trihydroxyoxane-2-carboxylic acid
2,3-dihydroxy-6-{[1-hydroxy-3-(3-methoxyphenyl)prop-2-en-1-ylidene]amino}-4-methoxybenzoic acid = 6-(3-carboxy-2-hydroxy-4-{[1-hydroxy-3-(3-methoxyphenyl)prop-2-en-1-ylidene]amino}-6-methoxyphenoxy)-3,4,5-trihydroxyoxane-2-carboxylic acid
2,3-dihydroxy-6-{[1-hydroxy-3-(3-methoxyphenyl)prop-2-en-1-ylidene]amino}-4-methoxybenzoic acid = 6-(2,3-dihydroxy-6-{[1-hydroxy-3-(3-methoxyphenyl)prop-2-en-1-ylidene]amino}-4-methoxybenzoyloxy)-3,4,5-trihydroxyoxane-2-carboxylic acid
5-hydroxy-2-{[1-hydroxy-3-(3-hydroxy-5-methoxyphenyl)prop-2-en-1-ylidene]amino}-4-methoxybenzoic acid = 2-{[hydroxy(5-hydroxy-2-{[1-hydroxy-3-(3-hydroxy-5-methoxyphenyl)prop-2-en-1-ylidene]amino}-4-methoxyphenyl)methylidene]amino}acetic acid
5-hydroxy-2-{[1-hydroxy-3-(3-hydroxy-5-methoxyphenyl)prop-2-en-1-ylidene]amino}-4-methoxybenzoic acid = 6-(3-{2-[(2-carboxy-4-hydroxy-5-methoxyphenyl)-C-hydroxycarbonimidoyl]eth-1-en-1-yl}-5-methoxyphenoxy)-3,4,5-trihydroxyoxane-2-carboxylic acid
5-hydroxy-2-{[1-hydroxy-3-(3-hydroxy-5-methoxyphenyl)prop-2-en-1-ylidene]amino}-4-methoxybenzoic acid = 6-(5-carboxy-4-{[1-hydroxy-3-(3-hydroxy-5-methoxyphenyl)prop-2-en-1-ylidene]amino}-2-methoxyphenoxy)-3,4,5-trihydroxyoxane-2-carboxylic acid
5-hydroxy-2-{[1-hydroxy-3-(3-hydroxy-5-methoxyphenyl)prop-2-en-1-ylidene]amino}-4-methoxybenzoic acid = 3,4,5-trihydroxy-6-(5-hydroxy-2-{[1-hydroxy-3-(3-hydroxy-5-methoxyphenyl)prop-2-en-1-ylidene]amino}-4-methoxybenzoyloxy)oxane-2-carboxylic acid
5-hydroxy-2-({hydroxy[3-(3-methoxyphenyl)oxiran-2-yl]methylidene}amino)-4-methoxybenzoic acid = 3,4,5-trihydroxy-6-[5-hydroxy-2-({hydroxy[3-(3-methoxyphenyl)oxiran-2-yl]methylidene}amino)-4-methoxybenzoyloxy]oxane-2-carboxylic acid
5,7-dihydroxy-3-(3-hydroxy-4-methoxyphenyl)-3-(hydroxymethyl)-3,4-dihydro-2H-1-benzopyran-4-one = 3,4,5-trihydroxy-6-{[7-hydroxy-3-(3-hydroxy-4-methoxyphenyl)-3-(hydroxymethyl)-4-oxo-3,4-dihydro-2H-1-benzopyran-5-yl]oxy}oxane-2-carboxylic acid
5,7-dihydroxy-3-(3-hydroxy-4-methoxyphenyl)-3-(hydroxymethyl)-3,4-dihydro-2H-1-benzopyran-4-one = 3,4,5-trihydroxy-6-{[5-hydroxy-3-(3-hydroxy-4-methoxyphenyl)-3-(hydroxymethyl)-4-oxo-3,4-dihydro-2H-1-benzopyran-7-yl]oxy}oxane-2-carboxylic acid
5,7-dihydroxy-3-(3-hydroxy-4-methoxyphenyl)-3-(hydroxymethyl)-3,4-dihydro-2H-1-benzopyran-4-one = 6-{5-[5,7-dihydroxy-3-(hydroxymethyl)-4-oxo-3,4-dihydro-2H-1-benzopyran-3-yl]-2-methoxyphenoxy}-3,4,5-trihydroxyoxane-2-carboxylic acid